COX1 (UniProt A1XEE7, BMDBP01441)

Organism: Bos taurus
Type: enzyme
General function: Involved in electron carrier activity

Associated metabolites
Heme